# References for The OmpA-OmpF Porin (OOP) Family (TC 1.B.6)

Arnold, T., M. Poynor, S. Nussberger, A.N. Lupas, and D. Linke. (2007). Gene duplication of the eight-stranded β-barrel OmpX produces a functional pore: a scenario for the evolution of transmembrane β-barrels. J. Mol. Biol. 366: 1174-1184.
Arora, A., D. Rinehart, G. Szabo, and L.K. Tamm. (2000). Refolded outer membrane protein A of Escherichia coli forms ion channels with two conductance states in planar lipid bilayers. J. Biol. Chem. 275: 1594-1600.
Baldermann, C., A. Lupas, J. Lubieniecki, and H. Engelhardt. (1998). The regulated outer membrane protein Omp21 from Comamonas acidovorans is identified as a member of a new family of eight-stranded β-sheet proteins by its sequence and properties. J. Bacteriol. 180: 3741-3749.
Bartra, S.S., K.L. Styer, D.M. O'Bryant, M.L. Nilles, B.J. Hinnebusch, A. Aballay, and G.V. Plano. (2008). Resistance of Yersinia pestis to complement-dependent killing is mediated by the Ail outer membrane protein. Infect. Immun. 76: 612-622.
Brinkman, F.S., M. Bains, and R.E.W. Hancock. (2000). The amino terminus of Pseudomonas aeruginosa outer membrane protein OprF forms channels in lipid bilayer membranes: correlation with a three-dimensional model. J. Bacteriol. 182: 5251-5255.
Brosig, A., J. Nesper, W. Boos, W. Welte, and K. Diederichs. (2009). Crystal structure of a major outer membrane protein from Thermus thermophilus HB27. J. Mol. Biol. 385: 1445-1455.
Cassin, E.K. and B.S. Tseng. (2019). Pushing beyond the envelope: the potential roles of OprF in biofilm formation and pathogenicity. J. Bacteriol. [Epub: Ahead of Print]
Chevalier, G., H. Duclohier, D. Thomas, E. Shechter, and H. Wróblewski. (1993). Purification and characterization of protein H, the major porin of Pasteurella multocida. J. Bacteriol. 175: 266-276.
Choi, C.H., E.Y. Lee, Y.C. Lee, T.I. Park, H.J. Kim, S.H. Hyun, S.A. Kim, S.K. Lee, and J.C. Lee. (2005). Outer membrane protein 38 of Acinetobacter baumannii localizes to the mitochondria and induces apoptosis of epithelial cells. Cell Microbiol 7: 1127-1138.
Confer, A.W. and S. Ayalew. (2013). The OmpA family of proteins: roles in bacterial pathogenesis and immunity. Vet Microbiol 163: 207-222.
Dabo, S.M., A. Confer, M. Montelongo, P. York, and J.H. Wyckoff, 3rd. (2008). Vaccination with Pasteurella multocida recombinant OmpA induces strong but non-protective and deleterious Th2-type immune response in mice. Vaccine 26: 4345-4351.
Dupont, M., E. Dé, R. Chollet, J. Chevalier, and J.M. Pagès. (2004). Enterobacter aerogenes OmpX, a cation-selective channel mar- and osmo-regulated. FEBS Lett. 569: 27-30.
Estrada Mallarino, L., E. Fan, M. Odermatt, M. Müller, M. Lin, J. Liang, M. Heinzelmann, F. Fritsche, H.J. Apell, and W. Welte. (2015). TtOmp85, a β-Barrel Assembly Protein, Functions by Barrel Augmentation. Biochemistry 54: 844-852.
Fernández, C., C. Hilty, G. Wider, P. Güntert, and K. Wüthrich. (2004). NMR structure of the integral membrane protein OmpX. J. Mol. Biol. 336: 1211-1221.
Gao, T., L. Ju, J. Yin, and H. Gao. (2015). Positive regulation of the Shewanella oneidensis OmpS38, a major porin facilitating anaerobic respiration, by Crp and Fur. Sci Rep 5: 14263.
Giacani, L., S.L. Brandt, W. Ke, T.B. Reid, B.J. Molini, S. Iverson-Cabral, G. Ciccarese, F. Drago, S.A. Lukehart, and A. Centurion-Lara. (2015). Transcription of TP0126, Treponema pallidum putative OmpW homolog, is regulated by the length of a homopolymeric guanosine repeat. Infect. Immun. 83: 2275-2289.
Gribun, A., D.J. Katcoff, G. Hershkovits, I. Pechatnikov, and Y. Nitzan. (2004). Cloning and characterization of the gene encoding for OMP-PD porin: the major Photobacterium damsela outer membrane protein. Curr. Microbiol. 48: 167-174.
Gribun, A., Y. Nitzan, I. Pechatnikov, G. Hershkovits, and D.J. Katcoff. (2003). Molecular and structural characterization of the HMP-AB gene encoding a pore-forming protein from a clinical isolate of Actinetobacter baumannii. Curr. Microbiol. 47: 434-443.
Grizot, S. and S.K. Buchanan. (2004). Structure of the OmpA-like domain of RmpM from Neisseria meningitidis. Mol. Microbiol. 51: 1027-1037.
Hancock, R.E.W. and F.S.L. Brinkman. (2002). Function of Pseudomonas porins in uptake and efflux. Annu. Rev. Microbiol. 56: 17-38.
Hölzer, M., C. Reuschel, F. Vorimore, K. Laroucau, and K. Sachse. (2025). Exploring the genomic landscape of Chlamydiifrater species: novel features include multiple truncated major outer membrane proteins, unique genes and chlamydial plasticity zone orthologs. Access Microbiol 7:.
Hou, V.C., G.R. Moe, Z. Raad, T. Wuorimaa, and D.M. Granoff. (2003). Conformational epitopes recognized by protective anti-neisserial surface protein A antibodies. Infect. Immun. 71: 6844-6849.
Iida, A., Y. Ohnishi, and S. Horinouchi. (2008). An OmpA family protein, a target of the GinI/GinR quorum-sensing system in Gluconacetobacter intermedius, controls acetic acid fermentation. J. Bacteriol. 190: 5009-5019.
Iyer, R., S.H. Moussa, T.F. Durand-Réville, R. Tommasi, and A. Miller. (2018). Acinetobacter baumannii OmpA Is a Selective Antibiotic Permeant Porin. ACS Infect Dis 4: 373-381.
Jeanteur, D., J.H. Lakey, and F. Pattus. (1991). The bacterial porin superfamily: sequence alignment and structure prediction. Mol. Microbiol. 5: 2153-2164.
Jeanteur, D., J.H. Lakey, and F. Pattus. (1994). The porin superfamily: diversity and common features. In: Bacterial Cell Wall (Ghuysen, J.M. and R. Hakenbeck,eds.). Elsevier, Amsterdam, pp. 363-380.
Jyothisri, K., V. Deepak, and M.R. Rajeswari. (1999). Purification and characterization of a major 40 kDa outer membrane protein of Acinetobacter baumannii. FEBS Lett. 443: 57-60.
Khalid, S., P.J. Bond, T. Carpenter, and M.S. Sansom. (2008). OmpA: gating and dynamics via molecular dynamics simulations. Biochim. Biophys. Acta. 1778: 1871-1880.
Kleinschmidt, J.H. (2006). Folding kinetics of the outer membrane proteins OmpA and FomA into phospholipid bilayers. Chem Phys Lipids 141: 30-47.
Kleinschmidt, J.H. and L.K. Tamm. (1996). Folding intermediates of a β-barrel membrane protein. Kinetic evidence for a multi-step membrane insertion mechanism. Biochemistry 35: 12993-13000.
Liu, C., R. Mesman, A. Pol, F. Angius, and H.J.M. Op den Camp. (2023). Identification and characterisation of a major outer membrane protein from Methylacidiphilum fumariolicum SolV. Antonie Van Leeuwenhoek 116: 1227-1245.
Maccarini, M., L. Gayet, J.P. Alcaraz, L. Liguori, B. Stidder, E.B. Watkins, J.L. Lenormand, and D.K. Martin. (2017). Functional Characterization of Cell-Free Expressed OprF Porin from Pseudomonas aeruginosa Stably Incorporated in Tethered Lipid Bilayers. Langmuir 33: 9988-9996.
Mahalakshmi R. and Marassi FM. (2008). Orientation of the Escherichia coli outer membrane protein OmpX in phospholipid bilayer membranes determined by solid-State NMR. Biochemistry. 47(25):6531-8.
Mahalakshmi, R., C.M. Franzin, J. Choi, and F.M. Marassi. (2007). NMR structural studies of the bacterial outer membrane protein OmpX in oriented lipid bilayer membranes. Biochim. Biophys. Acta. 1768: 3216-3224.
Marassi, F.M. (2011). Mycobacterium tuberculosis Rv0899 defines a family of membrane proteins widespread in nitrogen-fixing bacteria. Proteins 79: 2946-2955.
Mishra M., Ressler A., Schlesinger LS. and Wozniak DJ. (2015). Identification of OprF as a Complement Component C3 Binding Acceptor Molecule on the Surface of Pseudomonas aeruginosa. Infect Immun. 83(8):3006-14.
Molle, V., N. Saint, S. Campagna, L. Kremer, E. Lea, P. Draper, and G. Molle. (2006). pH-dependent pore-forming activity of OmpATb from Mycobacterium tuberculosis and characterization of the channel by peptidic dissection. Mol. Microbiol. 61: 826-837.
Nestorovich, E.M., E. Sugawara, H. Nikaido, and S.M. Bezrukov. (2006). Pseudomonas aeruginosa porin OprF: properties of the channel. J. Biol. Chem. 281: 16230-16237.
Niederweis, M. (2003). Mycobacterial porins – new channel proteins in unique outer membranes. Mol. Microbiol. 49: 1167-1177.
Nikaido, H. (1992). Porins and specific channels of bacterial outer membranes. Mol. Microbiol. 6: 435-442.
Pautsch, A. and G.E. Schulz. (2000). High-resolution structure of the OmpA membrane domain. J. Mol. Biol. 298: 273-282.
Poppleton, D.I., M. Duchateau, V. Hourdel, M. Matondo, J. Flechsler, A. Klingl, C. Beloin, and S. Gribaldo. (2017). Outer Membrane Proteome of A Diderm Firmicute of the Human Microbiome. Front Microbiol 8: 1215.
Raterman, E.L., D.D. Shapiro, D.J. Stevens, K.J. Schwartz, and R.A. Welch. (2013). Genetic analysis of the role of yfiR in the ability of Escherichia coli CFT073 to control cellular cyclic dimeric GMP levels and to persist in the urinary tract. Infect. Immun. 81: 3089-3098.
Raynaud, C., K.G. Papavinasasundaram, R.A. Speight, B. Springer, P. Sander, E.C. Böttger, M.J. Colston, and P. Draper. (2002). The functions of OmpATb, a pore-forming protein of Mycobacterium tuberculosis. Mol. Microbiol. 46: 191-201.
Renault, M., O. Saurel, J. Czaplicki, P. Demange, V. Gervais, F. Löhr, V. Réat, M. Piotto, and A. Milon. (2009). Solution state NMR structure and dynamics of KpOmpA, a 210 residue transmembrane domain possessing a high potential for immunological applications. J. Mol. Biol. 385: 117-130.
Renault, M., O. Saurel, P. Demange, V. Reat, and A. Milon. (2010). Solution-state NMR spectroscopy of membrane proteins in detergent micelles: structure of the Klebsiella pneumoniae outer membrane protein A, KpOmpA. Methods Mol Biol 654: 321-339.
Saint, N., C. El Hamel, E. Dé, and G. Molle. (2000). Ion channel formation by N-terminal domain: a common feature of OprFs of Pseudomonas and OmpA of Escherichia coli. FEMS Microbiol. Lett. 190: 261-265.
Schulz, G.E. (1996). Porins: general to specific, native to engineered passive pores. Curr. Opin. Struc. Biol. 6: 485-490.
Scribano, D., E. Cheri, A. Pompilio, G. Di Bonaventura, M. Belli, M. Cristina, L. Sansone, C. Zagaglia, M. Sarshar, A.T. Palamara, and C. Ambrosi. (2024). Acinetobacter baumannii OmpA-like porins: functional characterization of bacterial physiology, antibiotic-resistance, and virulence. Commun Biol 7: 948.
Senaratne, R.H., J. Mobasheri, K.G. Papavinasasundaram, P. Jenner, E.D.A. Lea, and P. Draper. (1998). Expression of a gene for a porin-like protein of the OmpA family from Mycobacterium tuberculosis H37Rv. J. Bacteriol. 180: 3541-3547.
Song, H., J. Huff, K. Janik, K. Walter, C. Keller, S. Ehlers, S.H. Bossmann, and M. Niederweis. (2011). Expression of the ompATb operon accelerates ammonia secretion and adaptation of Mycobacterium tuberculosis to acidic environments. Mol. Microbiol. 80: 900-918.
Stancik, L.M., D.M. Stancik, B. Schmidt, D.M. Barnhart, Y.N. Yoncheva, and J.L. Slonczewski. (2002). pH-dependent expression of periplasmic proteins and amino acid catabolism in Escherichia coli. J. Bacteriol. 184: 4246-4258.
Sugawara, E. and H. Nikaido. (1992). Pore-forming activity of OmpA protein of Escherichia coli. J. Biol. Chem. 267: 2507-2511.
Sugawara, E. and H. Nikaido. (1994). OmpA protein of Escherichia coli outer membrane occurs in open and closed channel forms. J. Biol. Chem. 269: 17981-17987.
Sugawara, E. and H. Nikaido. (2012). OmpA is the principal nonspecific slow porin of Acinetobacter baumannii. J. Bacteriol. 194: 4089-4096.
Sugawara, E., E.M. Nestorovich, S.M. Bezrukov, and H. Nikaido. (2006). Pseudomonas aeruginosa porin OprF exists in two different conformations. J. Biol. Chem. 281: 16220-16229.
Sugawara, E., K. Nagano, and H. Nikaido. (2010). Factors affecting the folding of Pseudomonas aeruginosa OprF porin into the one-domain open conformer. MBio 1:.
Sugawara, E., M. Steiert, S. Rouhani, and H. Nikaido. (1996). Secondary structure of the outer membrane proteins OmpA of Escherichia coli and OprF of Pseudomonas aeruginosa. J. Bacteriol. 178: 6067-6069.
Tachikawa, T. and J. Kato. (2011). Suppression of the temperature-sensitive mutation of the bamD gene required for the assembly of outer membrane proteins by multicopy of the yiaD gene in Escherichia coli. Biosci. Biotechnol. Biochem. 75: 162-164.
Teriete, P., Y. Yao, A. Kolodzik, J. Yu, H. Song, M. Niederweis, and F.M. Marassi. (2010). Mycobacterium tuberculosis Rv0899 Adopts a Mixed alpha/β-Structure and Does Not Form a Transmembrane β-Barrel. Biochemistry 49: 2768-2777.
Vashist, J. and M.R. Rajeswari. (2006). Structural investigations on novel porin, OmpAb from Acinetobacter baumannii. J Biomol Struct Dyn 24: 243-253.
Verma, S., R. Salwan, S. Katoch, L. Verma, R. Chahota, P. Dhar, and M. Sharma. (2016). The relationship between capsular type and OmpA of Pasteurella multocida is associated with the outcome of disease. Microb. Pathog. 101: 68-75. [Epub: Ahead of Print]
Veyron-Churlet, R., B. Brust, L. Kremer, and A.B. Blanc-Potard. (2011). Expression of OmpATb is dependent on small membrane proteins in Mycobacterium bovis BCG. Tuberculosis (Edinb) 91: 544-548.
Walzer, G., E. Rosenberg, and E.Z. Ron. (2006). The Acinetobacter outer membrane protein A (OmpA) is a secreted emulsifier. Environ Microbiol 8: 1026-1032.
White, P.A., S.P. Nair, M.J. Kim, M. Wilson, and B. Henderson. (1998). Molecular characterization of an outer membrane protein of Actinobacillus actinomycetemcomitans belonging to the OmpA family. Infect. Immun. 66: 369-372.
Yaeger, L.N., M.R.M. Ranieri, J. Chee, S. Karabelas-Pittman, M. Rudolph, A.M. Giovannoni, H. Harvey, and L.L. Burrows. (2024). A genetic screen identifies a role for oprF in Pseudomonas aeruginosa biofilm stimulation by subinhibitory antibiotics. NPJ Biofilms Microbiomes 10: 30.
Yang, Y., D. Auguin, S. Delbecq, E. Dumas, G. Molle, V. Molle, C. Roumestand, and N. Saint. (2011). Structure of the Mycobacterium tuberculosis OmpATb protein: a model of an oligomeric channel in the mycobacterial cell wall. Proteins 79: 645-661.
Zhao, X., Y. Cui, Y. Yan, Z. Du, Y. Tan, H. Yang, Y. Bi, P. Zhang, L. Zhou, D. Zhou, Y. Han, Y. Song, X. Wang, and R. Yang. (2013). Outer membrane proteins ail and OmpF of Yersinia pestis are involved in the adsorption of T7-related bacteriophage Yep-phi. J. Virol. 87: 12260-12269.
Zhou J., Wang K., Xu S., Wu J., Liu P., Du G., Li J. and Chen J. (2015). Identification of membrane proteins associated with phenylpropanoid tolerance and transport in Escherichia coli BL21. J Proteomics. 113:15-28.